EC 4.2.2.3: mannuronate-specific alginate lyase (BRENDA) (part 8 of 9)
Reaction: R2-beta-D-mannuronic acid-R1 = R2-OH + 4-deoxy-alpha-L-erythro-hex-4-enopyranuronosyl-R1

Zhu, Y.; Wu, L.; Chen, Y.; Ni, H.; Xiao, A.; Cai, H. Characterization of an extracellular biofunctional alginate lyase from marine Microbulbifer sp. ALW1 and antioxidant activity of enzymatic hydrolysates (2016), Microbiol. Res., 182, 49-58 .
Organisms: Microbulbifer sp. ALW1
Substrates and products: alginate -> unsaturated algino-oligosaccharides; poly(alpha-1,4-L-guluronate) -> 4-O-(4-deoxy-alpha-L-erythro-hex-4-enopyranuronosyl)-(1,4)-alpha-oligo(alpha-(1,4)-L-guluronate) (reaction of EC 4.2.2.11); poly(beta-1,4-D-mannuronate) -> 4-deoxy-alpha-L-erythro-hex-4-enopyranuronosyl-(1,4)-beta-oligo(beta-(1,4)-D-mannuronate) (about 50% of the activity with poly(alpha-1,4-L-guluronate) or alginate)
Metals and ions: Na+ (1 mM, 115% of initial activity)
Inhibitors (-): Ba2+ (1 mM, 72% residual activity); Ca2+ (1 mM, 6% residual activity); Co2+ (1 mM, 11% residual activity); Cu2+ (1 mM, 10% residual activity); EDTA (1 mM, 50% residual activity); Fe3+ (1 mM, 11% residual activity); Ni2+ (1 mM, 42% residual activity); Zn2+ (1 mM, 32% residual activity)
KM: for alginate (Km value 1.03 ml/mg/s, pH 7.0, 45°C)
kcat: 69.4 s-1 for alginate (pH 7.0, 45°C)
kcat/KM: for alginate (kcat/Km value 67.4 mg/ml, pH 7.0, 45°C)
Localisation: extracellular
Subunits: monomer (1 * 26000, SDS-PAGE)
Molecular weight: 26000 Da (gel filtration)
pH optimum: 7
pH range: 5.5-9 (at least 30% of maximum activity)
Temperature optimum: 45 °C
Temperature range: 30-50 °C (at least 35% of maximum activity)
Thermal stability: 45 °C (1 h, 68% residual activity)
Purification: purification by centrifugation, ammonium sulfate fractionation, anion-exchange chromatography and size exclusion chromatography

Pei, X.; Chang, Y.; Shen, J. Cloning, expression and characterization of an endo-acting bifunctional alginate lyase of marine bacterium Wenyingzhuangia fucanilytica (2019), Protein Expr. Purif., 154, 44-51 .
Organisms: Wenyingzhuangia fucanilytica
Protein: A0A1B1Y7V0 (bifunctional alginate lyase, catalyzes both reactions of EC 4.2.2.3 and EC 4.2.2.11)
Substrates and products: alginate -> unsaturated algino-oligosaccharides; poly(alpha-(1,4)-L-guluronate) -> 4-O-(4-deoxy-alpha-L-erythro-hex-4-enopyranuronosyl)-(1,4)-alpha-oligo(alpha-(1,4)-L-guluronate) (reaction of EC 4.2.2.11); poly(beta-(1,4)-D-mannuronate) -> 4-deoxy-alpha-L-erythro-hex-4-enopyranuronosyl-(1,4)-beta-oligo(beta-(1,4)-D-mannuronate)
Metals and ions: Ba2+ (1 mM, 113% of initial activity)
Inhibitors (-): Al3+ (1 mM, 83% of initial activity); Hg2+ (1 mM, 34% of initial activity); Li+ (1 mM, 65% of initial activity); Mg2+ (1 mM, 65% of initial activity); Mn2+ (1 mM, 69% of initial activity); Ni2+ (1 mM, 32% of initial activity); SDS (1 mM, 29% of initial activity); Zn2+ (1 mM, 25% of initial activity)
KM: 0.0237 mM for alginate (pH 8.5, 40°C)
kcat: 27.94 s-1 for alginate (pH 8.5, 40°C)
kcat/KM: 11.81 mM-1 s-1 for alginate (pH 8.5, 40°C)
Specific activity: 21.48 µmol/min/mg (substrate poly(beta-(1,4)-D-mannuronate), pH 8.0, 35°C); 23.34 µmol/min/mg (substrate alginate, pH 8.0, 35°C); 27.03 µmol/min/mg (substrate poly(beta-(1,4)-D-mannuronate), pH 8.0, 35°C)
Subunits: x * 33900, calculated from sequence, x * 34000, SDS-PAGe recombinant protein with His-tag
pH optimum: 8.5
Temperature optimum: 40 °C
Thermal stability: 25 °C (24 h, 86% residual activity); 35 °C (24 h, 76% residual activity)
Cloning: expression in Escherichia coli
Names used: Aly7B; AXE80_11190

Manns, D.; Nyffenegger, C.; Saake, B.; Meyer, A. Impact of different alginate lyases on combined cellulase-lyase saccharification of brown seaweed (2016), RSC Adv., 6, 45392-45401 .
Organisms: Flavobacterium sp. S20, Sphingomonas sp. A1
Protein: alg2A (G9CHX6) [Flavobacterium sp. S20]; aly (Q75WP3) [Sphingomonas sp. A1]
Substrates and products: alginate -> unsaturated algino-oligosaccharides [Sphingomonas sp. A1, Flavobacterium sp. S20]; enzyme prefers poly-D-mannuronate blocks over poly-L-guluronate blocks [Flavobacterium sp. S20]; enzyme prefers poly-L-guluronate blocks over poly-D-mannuronate blocks [Sphingomonas sp. A1]; poly(alpha-(1,4)-L-guluronate) -> 4-O-(4-deoxy-alpha-L-erythro-hex-4-enopyranuronosyl)-(1,4)-alpha-oligo(alpha-(1,4)-L-guluronate) (reaction of EC 4.2.2.11) [Sphingomonas sp. A1]; poly(alpha-1,4-L-guluronate) -> 4-O-(4-deoxy-alpha-L-erythro-hex-4-enopyranuronosyl)-(1,4)-alpha-oligo(alpha-(1,4)-L-guluronate) (reaction of EC 4.2.2.11) [Flavobacterium sp. S20]; poly(beta-(1,4)-D-mannuronate) -> 4-deoxy-alpha-L-erythro-hex-4-enopyranuronosyl-(1,4)-beta-oligo(beta-(1,4)-D-mannuronate) [Sphingomonas sp. A1]; poly(beta-1,4-D-mannuronate) -> 4-deoxy-alpha-L-erythro-hex-4-enopyranuronosyl-(1,4)-beta-oligo(beta-(1,4)-D-mannuronate) [Flavobacterium sp. S20]
pH optimum: 5.5-7 [Sphingomonas sp. A1]; 7.5 [Flavobacterium sp. S20]
Thermal stability: 50 °C (stable up to) [Sphingomonas sp. A1]
Cloning: expression in Escherichia coli [Sphingomonas sp. A1, Flavobacterium sp. S20]
Application: degradation (enzymatic treatment for 24 hours is sufficient to release all potential glucose from the glucan rich brown seaweed Laminaria digitata) [Sphingomonas sp. A1, Flavobacterium sp. S20]
Names used: Alg2A [Flavobacterium sp. S20]

Sim, P.; Furusawa, G.; Teh, A. Functional and structural studies of a multidomain alginate lyase from Persicobacter sp. CCB-QB2 (2017), Sci. Rep., 7, 13656 .
Organisms: Persicobacter sp. CCB-QB2
Substrates and products: alginate -> unsaturated algino-oligosaccharides (best substrate); poly(alpha-1,4-L-guluronate) -> 4-O-(4-deoxy-alpha-L-erythro-hex-4-enopyranuronosyl)-(1,4)-alpha-oligo(alpha-(1,4)-L-guluronate) (reaction of EC 4.2.2.11, about 60% of the activity with alginate); poly(beta-1,4-D-mannuronate) -> 4-deoxy-alpha-L-erythro-hex-4-enopyranuronosyl-(1,4)-beta-oligo(beta-(1,4)-D-mannuronate) (about 30% of the activity with alginate)
Inhibitors (-): EDTA (1 mM, 37% of initial activity)
KM: 1.39 mM for alginate (truncated protein lacking both the CBM16 and CBM32 domains, pH 7.0, 23°C); 1.46 mM for alginate (truncated protein lacking the CBM16 domain, pH 7.0, 23°C); 2.42 mM for alginate (wild-type, pH 7.0, 23°C)
kcat: 9.24 s-1 for alginate (truncated protein lacking both the CBM16 and CBM32 domains, pH 7.0, 23°C); 10.4 s-1 for alginate (truncated protein lacking the CBM16 domain, pH 7.0, 23°C); 32.2 s-1 for alginate (wild-type, pH 7.0, 23°C)
kcat/KM: 6.64 mM-1 s-1 for alginate (truncated protein lacking both the CBM16 and CBM32 domains, pH 7.0, 23°C); 7.12 mM-1 s-1 for alginate (truncated protein lacking the CBM16 domain, pH 7.0, 23°C); 13.3 mM-1 s-1 for alginate (wild-type, pH 7.0, 23°C)
Function: physiological function (alginate lyase consists of three domains, i.e. a carbohydrate-binding domain, a family 32 CBM domain, and an alginate lyase domain belonging to polysaccharide lyase family 7 (PL7). The CBM32 domain does not contribute to enhancing AlyQ's activity under the assayed conditions but can bind to cleaved but not intact alginate. The CBM32 and catalytic domains do not interact with one another. The CBM32 domain contains a conserved Arg that may bind to the carboxyl group of alginate. The catalytic domain shares a conserved substrate-binding groove, and the presence of two negatively charged Asp residues may dictate substrate specificity especially at subsite +1)
pH optimum: 7
pH range: 4-6 (about 60% of maximum acivity)
Temperature optimum: 50 °C
Temperature range: 30 °C (30% of maximum activity)
Names used: AlyQ; WP_053404615 (locus name)

Cheng, D.; Jiang, C.; Xu, J.; Liu, Z.; Mao, X. Characteristics and applications of alginate lyases A review (2020), Int. J. Biol. Macromol., 164, 1304-1320.
Organisms: Aplysia kurodai, Bacillus weihaiensis, Bacteroides cellulosilyticus, Bacteroides cellulosilyticus CRE21, Cellulophaga sp. SY116, Flavobacterium sp. UMI-01, Formosa algae, Formosa algae KMM 3553, Littorina brevicula, Microbulbifer sp. 6532A, Microbulbifer sp. SH-1, Nitratiruptor sp. SB155-2, Paenibacillus sp. FPU-7, Photobacterium sp. FC615, Pseudoalteromonas carrageenovora, Pseudoalteromonas carrageenovora ASY5, Pseudoalteromonas sp. CY24, Pseudoalteromonas sp. SM0524, Pseudomonas sp. E03, Pseudomonas sp. KS-408, Pseudomonas sp. QD03, Pyropia yezoensis, Saccharophagus degradans, Serratia marcescens, Serratia marcescens NJ-07, Sphingomonas sp. A1, Sphingomonas sp. MJ-3, Stenotrophomonas maltophilia, Stenotrophomonas maltophilia K279a, Streptomyces coelicolor, Vibrio splendidus, Vibrio splendidus 12B01, Chitinophaga sp. MD30, Haliotis discus hannai
Protein: AkAly30 (E7FLQ2) [Aplysia kurodai]; A0A249STY0 [Chitinophaga sp. MD30]; hdalex-1 (Q25C77), HdAly (Q76C78) [Haliotis discus hannai]
Substrates and products: alginate -> ? (100% activity) [Pseudoalteromonas sp. CY24]; alginate -> disaccharides (best substrate) [Bacteroides cellulosilyticus, Bacteroides cellulosilyticus CRE21]; alginate -> disaccharides + trisaccharides [Sphingomonas sp. A1, Pseudoalteromonas sp. SM0524, Aplysia kurodai]; alginate -> disaccharides + trisaccharides + tetrasaccharides (100% activity) [Bacillus weihaiensis]; alginate -> disaccharides + trisaccharides + tetrasaccharides [Flavobacterium sp. UMI-01, Microbulbifer sp. SH-1, Sphingomonas sp. MJ-3]; alginate -> disaccharides + trisaccharides + tetrasaccharides + pentasaccharides (14.8% activity compared to poly(beta-(1->4)-D-mannuronic acid)) [Pseudomonas sp. E03]; alginate -> disaccharides + trisaccharides + tetrasaccharides + pentasaccharides (28.8% activity compared to poly(beta-(1->4)-D-mannuronic acid)) [Pseudomonas sp. KS-408]; alginate -> disaccharides + trisaccharides + tetrasaccharides + pentasaccharides [Pseudoalteromonas carrageenovora, Microbulbifer sp. 6532A, Photobacterium sp. FC615, Sphingomonas sp. A1, Pseudoalteromonas carrageenovora ASY5]; alginate -> disaccharides + trisaccharides + tetrasaccharides + pentasaccharides (100% activity) [Saccharophagus degradans]; alginate -> disaccharides + trisaccharides + tetrasaccharides + pentasaccharides + hexasaccharides (100% activity) [Streptomyces coelicolor]; alginate -> monosaccharides (worst substrate for isoform OalA) [Vibrio splendidus, Vibrio splendidus 12B01]; alginate -> monosaccharides (worst substrate) [Vibrio splendidus]; alginate -> monosaccharides [Cellulophaga sp. SY116, Stenotrophomonas maltophilia, Stenotrophomonas maltophilia K279a]; alginate -> monosaccharides + disaccharides + trisaccharides + tetrasaccharides (best substrate) [Chitinophaga sp. MD30]; alginate -> monosaccharides + disaccharides + trisaccharides + tetrasaccharides + pentasaccharides [Serratia marcescens, Serratia marcescens NJ-07]; alginate -> trisaccharides [Aplysia kurodai]; alginate -> trisaccharides + tetrasaccharides (worst substrate) [Pyropia yezoensis]; alginate -> trisaccharides + tetrasaccharides [Haliotis discus hannai]; alginate -> trisaccharides + tetrasaccharides (100% activity) [Haliotis discus hannai]; alginate -> trisaccharides + tetrasaccharides + pentasaccharides [Pseudomonas sp. QD03]; alginate -> trisaccharides + tetrasaccharides + pentasaccharides (about 33% activity compared to poly(beta-(1->4)-D-mannuronic acid)) [Nitratiruptor sp. SB155-2]; alginate -> trisaccharides + tetrasaccharides + pentasaccharides (best substrate) [Paenibacillus sp. FPU-7]; no activity with poly(alpha-(1->4)-L-guluronic acid) [Serratia marcescens, Haliotis discus hannai, Serratia marcescens NJ-07]; the enzyme's action mode is endolytic [Serratia marcescens, Pseudomonas sp. QD03, Pseudomonas sp. E03, Pseudomonas sp. KS-408, Sphingomonas sp. A1, Formosa algae, Bacteroides cellulosilyticus, Pseudoalteromonas carrageenovora, Streptomyces coelicolor, Nitratiruptor sp. SB155-2, Pyropia yezoensis, Bacillus weihaiensis, Flavobacterium sp. UMI-01, Saccharophagus degradans, Microbulbifer sp. 6532A, Pseudoalteromonas sp. SM0524, Microbulbifer sp. SH-1, Littorina brevicula, Haliotis discus hannai, Paenibacillus sp. FPU-7, Chitinophaga sp. MD30, Formosa algae KMM 3553, Pseudoalteromonas carrageenovora ASY5, Serratia marcescens NJ-07, Bacteroides cellulosilyticus CRE21]; activity towards poly(alpha-(1->4)-L-guluronic acid) is hardly detected [Bacteroides cellulosilyticus, Bacteroides cellulosilyticus CRE21]; Aly 28 shows no activity with poly(alpha-(1->4)-L-guluronic acid) [Aplysia kurodai]; the enzyme Aly28's action mode is endolytic [Aplysia kurodai]; Aly 33 shows no activity with poly(alpha-(1->4)-L-guluronic acid) [Aplysia kurodai]; the enzyme Aly33's action mode is endolytic [Aplysia kurodai]; the enzyme Aly30's action mode is endolytic [Aplysia kurodai]; the enzyme's action mode is exolytic [Haliotis discus hannai, Photobacterium sp. FC615, Cellulophaga sp. SY116, Stenotrophomonas maltophilia, Stenotrophomonas maltophilia K279a]
Substrates and products: the enzyme's isoform OalA action mode is exolytic [Vibrio splendidus, Vibrio splendidus 12B01]; the enzyme's isoform OalC action mode is exolytic [Vibrio splendidus]; the enzyme AlyB's action mode is exolytic [Flavobacterium sp. UMI-01]; the enzyme's action mode is endo- and exolytic [Sphingomonas sp. MJ-3]; poly(alpha-(1->4)-L-guluronic acid) -> ? (46% activity compared to alginate) [Pseudoalteromonas sp. CY24]; poly(alpha-(1->4)-L-guluronic acid) -> disaccharides + trisaccharides (worst substrate) [Sphingomonas sp. A1]; poly(alpha-(1->4)-L-guluronic acid) -> disaccharides + trisaccharides (second best substrate) [Pseudoalteromonas carrageenovora, Pseudoalteromonas carrageenovora ASY5]; poly(alpha-(1->4)-L-guluronic acid) -> disaccharides + trisaccharides [Pseudoalteromonas sp. SM0524]; poly(alpha-(1->4)-L-guluronic acid) -> disaccharides + trisaccharides + tetrasaccharides (1.7% activity compared to poly(beta-(1->4)-D-mannuronic acid)) [Pseudomonas sp. KS-408]; poly(alpha-(1->4)-L-guluronic acid) -> disaccharides + trisaccharides + tetrasaccharides (10.5% activity compared to alginate) [Bacillus weihaiensis]; poly(alpha-(1->4)-L-guluronic acid) -> disaccharides + trisaccharides + tetrasaccharides [Flavobacterium sp. UMI-01]; poly(alpha-(1->4)-L-guluronic acid) -> disaccharides + trisaccharides + tetrasaccharides (low activity) [Microbulbifer sp. SH-1]; poly(alpha-(1->4)-L-guluronic acid) -> disaccharides + trisaccharides + tetrasaccharides (worst substrate) [Sphingomonas sp. MJ-3]; poly(alpha-(1->4)-L-guluronic acid) -> disaccharides + trisaccharides + tetrasaccharides + pentasaccharides (7.4% activity compared to poly(beta-(1->4)-D-mannuronic acid)) [Pseudomonas sp. E03]; poly(alpha-(1->4)-L-guluronic acid) -> disaccharides + trisaccharides + tetrasaccharides + pentasaccharides (55.78% activity compared to alginate) [Streptomyces coelicolor]; poly(alpha-(1->4)-L-guluronic acid) -> disaccharides + trisaccharides + tetrasaccharides + pentasaccharides (46% activity compared to alginate) [Saccharophagus degradans]; poly(alpha-(1->4)-L-guluronic acid) -> disaccharides + trisaccharides + tetrasaccharides + pentasaccharides [Microbulbifer sp. 6532A, Photobacterium sp. FC615]; poly(alpha-(1->4)-L-guluronic acid) -> disaccharides + trisaccharides + tetrasaccharides + pentasaccharides (14.9% activity compared to poly(beta-(1->4)-D-mannuronic acid)) [Sphingomonas sp. A1]; poly(alpha-(1->4)-L-guluronic acid) -> monosaccharides [Vibrio splendidus, Cellulophaga sp. SY116, Vibrio splendidus 12B01]; poly(alpha-(1->4)-L-guluronic acid) -> monosaccharides (worst substrate for isoform OalC) [Vibrio splendidus]; poly(alpha-(1->4)-L-guluronic acid) -> monosaccharides (worst substrate) [Stenotrophomonas maltophilia, Stenotrophomonas maltophilia K279a]; poly(alpha-(1->4)-L-guluronic acid) -> monosaccharides + disaccharides + trisaccharides + tetrasaccharides (worst substrate) [Chitinophaga sp. MD30]; poly(alpha-(1->4)-L-guluronic acid) -> trisaccharides + tetrasaccharides [Pyropia yezoensis]; poly(alpha-(1->4)-L-guluronic acid) -> trisaccharides + tetrasaccharides + pentasaccharides (very low activity) [Pseudomonas sp. QD03]; poly(alpha-(1->4)-L-guluronic acid) -> trisaccharides + tetrasaccharides + pentasaccharides (worst substrate) [Nitratiruptor sp. SB155-2, Paenibacillus sp. FPU-7]; poly(beta-(1->4)-D-mannuronic acid) -> ? (78% activity compared to alginate) [Pseudoalteromonas sp. CY24]; poly(beta-(1->4)-D-mannuronic acid) -> disaccharides [Bacteroides cellulosilyticus, Bacteroides cellulosilyticus CRE21]; poly(beta-(1->4)-D-mannuronic acid) -> disaccharides + trisaccharides (best substrate) [Sphingomonas sp. A1, Pseudoalteromonas carrageenovora, Pseudoalteromonas sp. SM0524, Pseudoalteromonas carrageenovora ASY5]; poly(beta-(1->4)-D-mannuronic acid) -> disaccharides + trisaccharides (best substrate for Aly33) [Aplysia kurodai]; poly(beta-(1->4)-D-mannuronic acid) -> disaccharides + trisaccharides (best substrate for Aly30) [Aplysia kurodai]
Substrates and products: poly(beta-(1->4)-D-mannuronic acid) -> disaccharides + trisaccharides + tetrasaccharides (best substrate) [Pseudomonas sp. KS-408, Flavobacterium sp. UMI-01, Microbulbifer sp. SH-1, Sphingomonas sp. MJ-3]; poly(beta-(1->4)-D-mannuronic acid) -> disaccharides + trisaccharides + tetrasaccharides (87.2% activity compared to alginate) [Bacillus weihaiensis]; poly(beta-(1->4)-D-mannuronic acid) -> disaccharides + trisaccharides + tetrasaccharides + pentasaccharides (100% activity) [Pseudomonas sp. E03, Sphingomonas sp. A1]; poly(beta-(1->4)-D-mannuronic acid) -> disaccharides + trisaccharides + tetrasaccharides + pentasaccharides [Formosa algae, Formosa algae KMM 3553]; poly(beta-(1->4)-D-mannuronic acid) -> disaccharides + trisaccharides + tetrasaccharides + pentasaccharides (67% activity compared to alginate) [Saccharophagus degradans]; poly(beta-(1->4)-D-mannuronic acid) -> disaccharides + trisaccharides + tetrasaccharides + pentasaccharides (best substrate) [Microbulbifer sp. 6532A, Photobacterium sp. FC615]; poly(beta-(1->4)-D-mannuronic acid) -> disaccharides + trisaccharides + tetrasaccharides + pentasaccharides + hexasaccharides (145.78% activity compared to alginate) [Streptomyces coelicolor]; poly(beta-(1->4)-D-mannuronic acid) -> monosaccharides (best substrate for isoform OalA) [Vibrio splendidus, Vibrio splendidus 12B01]; poly(beta-(1->4)-D-mannuronic acid) -> monosaccharides (best substrate for isoform OalC) [Vibrio splendidus]; poly(beta-(1->4)-D-mannuronic acid) -> monosaccharides (best substrate) [Cellulophaga sp. SY116, Stenotrophomonas maltophilia, Stenotrophomonas maltophilia K279a]; poly(beta-(1->4)-D-mannuronic acid) -> monosaccharides + disaccharides + trisaccharides + tetrasaccharides [Chitinophaga sp. MD30]; poly(beta-(1->4)-D-mannuronic acid) -> monosaccharides + disaccharides + trisaccharides + tetrasaccharides + pentasaccharides (best substrate) [Serratia marcescens, Serratia marcescens NJ-07]; poly(beta-(1->4)-D-mannuronic acid) -> trisaccharides (best substrate for Aly28) [Aplysia kurodai]; poly(beta-(1->4)-D-mannuronic acid) -> trisaccharides + tetrasaccharides (best substrate) [Pyropia yezoensis, Haliotis discus hannai]; poly(beta-(1->4)-D-mannuronic acid) -> trisaccharides + tetrasaccharides (530% activity compared to alginate) [Haliotis discus hannai]; poly(beta-(1->4)-D-mannuronic acid) -> trisaccharides + tetrasaccharides + pentasaccharides (best substrate) [Pseudomonas sp. QD03]; poly(beta-(1->4)-D-mannuronic acid) -> trisaccharides + tetrasaccharides + pentasaccharides (100% activity) [Nitratiruptor sp. SB155-2]; poly(beta-(1->4)-D-mannuronic acid) -> trisaccharides + tetrasaccharides + pentasaccharides [Paenibacillus sp. FPU-7]; poly(beta-(1->4)-D-mannuronic acid/alpha-(1->4)-L-guluronic acid) -> disaccharides + trisaccharides [Sphingomonas sp. A1, Pseudoalteromonas carrageenovora, Pseudoalteromonas carrageenovora ASY5]; poly(beta-(1->4)-D-mannuronic acid/alpha-(1->4)-L-guluronic acid) -> disaccharides + trisaccharides (worst substrate for Aly33) [Aplysia kurodai]; poly(beta-(1->4)-D-mannuronic acid/alpha-(1->4)-L-guluronic acid) -> disaccharides + trisaccharides (worst substrate for Aly30) [Aplysia kurodai]; poly(beta-(1->4)-D-mannuronic acid/alpha-(1->4)-L-guluronic acid) -> disaccharides + trisaccharides + tetrasaccharides (58% activity compared to poly(beta-(1->4)-D-mannuronic acid)) [Pseudomonas sp. KS-408]; poly(beta-(1->4)-D-mannuronic acid/alpha-(1->4)-L-guluronic acid) -> disaccharides + trisaccharides + tetrasaccharides [Flavobacterium sp. UMI-01, Sphingomonas sp. MJ-3]; poly(beta-(1->4)-D-mannuronic acid/alpha-(1->4)-L-guluronic acid) -> disaccharides + trisaccharides + tetrasaccharides + pentasaccharides (11.1% activity compared to poly(beta-(1->4)-D-mannuronic acid)) [Pseudomonas sp. E03]; poly(beta-(1->4)-D-mannuronic acid/alpha-(1->4)-L-guluronic acid) -> disaccharides + trisaccharides + tetrasaccharides + pentasaccharides (52.5% activity compared to poly(beta-(1->4)-D-mannuronic acid)) [Sphingomonas sp. A1]
Substrates and products: poly(beta-(1->4)-D-mannuronic acid/alpha-(1->4)-L-guluronic acid) -> disaccharides + trisaccharides + tetrasaccharides + pentasaccharides + hexasaccharides [Streptomyces coelicolor]; poly(beta-(1->4)-D-mannuronic acid/alpha-(1->4)-L-guluronic acid) -> monosaccharides [Vibrio splendidus, Stenotrophomonas maltophilia, Stenotrophomonas maltophilia K279a, Vibrio splendidus 12B01]; poly(beta-(1->4)-D-mannuronic acid/alpha-(1->4)-L-guluronic acid) -> trisaccharides (worst substrate for Aly28) [Aplysia kurodai]; poly(beta-(1->4)-D-mannuronic acid/alpha-(1->4)-L-guluronic acid) -> trisaccharides + tetrasaccharides [Pyropia yezoensis, Haliotis discus hannai]; poly(beta-(1->4)-D-mannuronic acid/alpha-(1->4)-L-guluronic acid) -> trisaccharides + tetrasaccharides (57.9% activity compared to alginate) [Haliotis discus hannai]; poly(beta-(1->4)-D-mannuronic acid/alpha-(1->4)-L-guluronic acid) -> trisaccharides + tetrasaccharides + pentasaccharides [Nitratiruptor sp. SB155-2, Paenibacillus sp. FPU-7]
KM: 0.58 mM for alginate (at pH 7.5 and 30°C) [Bacteroides cellulosilyticus]; 1.8 mM for poly(alpha-(1->4)-L-guluronic acid) (at pH 8.0 and 50°C) [Microbulbifer sp. 6532A]; 3.4 mM for alginate (at pH 8.0 and 50°C) [Microbulbifer sp. 6532A]; 6.8 mM for poly(beta-(1->4)-D-mannuronic acid) (at pH 8.0 and 50°C) [Microbulbifer sp. 6532A]
kcat: 0.019 s-1 for alginate (at pH 7.0 and 50°C) [Saccharophagus degradans]; 5.4 s-1 for alginate (at pH 7.5 and 30°C) [Bacteroides cellulosilyticus]; 6.8 s-1 for poly(alpha-(1->4)-L-guluronic acid) (isoform OalC, at pH 7.5 and 35°C) [Vibrio splendidus]; 22.2 s-1 for poly(beta-(1->4)-D-mannuronic acid/alpha-(1->4)-L-guluronic acid) (at pH 8.5, temperature not specified in the publication) [Stenotrophomonas maltophilia]; 26 s-1 for poly(alpha-(1->4)-L-guluronic acid) (at pH 8.0 and 50°C) [Microbulbifer sp. 6532A]; 34.6 s-1 for poly(alpha-(1->4)-L-guluronic acid) (at pH 8.5, temperature not specified in the publication) [Stenotrophomonas maltophilia]; 34.8 s-1 for alginate (at pH 8.5, temperature not specified in the publication) [Stenotrophomonas maltophilia]; 42 s-1 for alginate (at pH 8.0 and 50°C) [Microbulbifer sp. 6532A]; 43.4 s-1 for poly(beta-(1->4)-D-mannuronic acid) (at pH 7.5 and 30°C) [Bacteroides cellulosilyticus]; 46 s-1 for poly(beta-(1->4)-D-mannuronic acid) (at pH 8.0 and 50°C) [Microbulbifer sp. 6532A]; 54.3 s-1 for poly(beta-(1->4)-D-mannuronic acid/alpha-(1->4)-L-guluronic acid) (isoform OalC, at pH 7.5 and 35°C) [Vibrio splendidus]; 58 s-1 for alginate (at pH 7.5 and 35°C) [Vibrio splendidus]; 62.2 s-1 for poly(beta-(1->4)-D-mannuronic acid) (at pH 8.5, temperature not specified in the publication) [Stenotrophomonas maltophilia]; 130 s-1 for poly(beta-(1->4)-D-mannuronic acid) (isoform OalC, at pH 7.5 and 35°C) [Vibrio splendidus]; 164 s-1 for alginate (isoform OalA, at pH 6.5 and 16°C) [Vibrio splendidus]; 217 s-1 for poly(beta-(1->4)-D-mannuronic acid) (isoform OalA, at pH 6.5 and 16°C) [Vibrio splendidus]; 246 s-1 for poly(alpha-(1->4)-L-guluronic acid) (isoform OalA, at pH 6.5 and 16°C) [Vibrio splendidus]; 432 s-1 for poly(beta-(1->4)-D-mannuronic acid/alpha-(1->4)-L-guluronic acid) (isoform OalA, at pH 6.5 and 16°C) [Vibrio splendidus]; 474.6 s-1 for poly(beta-(1->4)-D-mannuronic acid) (at pH 7.5 and 40°C) [Bacillus weihaiensis]; 911.7 s-1 for alginate (at pH 7.5 and 40°C) [Bacillus weihaiensis]
pH optimum: 6 [Nitratiruptor sp. SB155-2]; 6 (Aly30) [Aplysia kurodai]; 6.5 (isoform OalA) [Vibrio splendidus]; 6.5 [Sphingomonas sp. MJ-3]; 6.7 (Aly28) [Aplysia kurodai]; 6.7 (Aly33) [Aplysia kurodai]; 7 [Saccharophagus degradans, Pseudoalteromonas sp. CY24, Littorina brevicula]; 7-7.5 [Paenibacillus sp. FPU-7]; 7.1 [Haliotis discus hannai]; 7.2 [Cellulophaga sp. SY116]; 7.5 [Pseudomonas sp. QD03, Bacteroides cellulosilyticus, Bacillus weihaiensis]; 7.5 (isoform OalC) [Vibrio splendidus]; 7.7 [Flavobacterium sp. UMI-01]; 8 [Pseudomonas sp. E03, Pseudomonas sp. KS-408, Formosa algae, Pseudoalteromonas carrageenovora, Sphingomonas sp. A1, Pyropia yezoensis, Microbulbifer sp. 6532A, Haliotis discus hannai, Photobacterium sp. FC615]; 8-8.5 [Sphingomonas sp. A1]; 8.5 [Pseudoalteromonas sp. SM0524, Stenotrophomonas maltophilia]; 9 [Serratia marcescens, Streptomyces coelicolor, Microbulbifer sp. SH-1, Chitinophaga sp. MD30]
Temperature optimum: 16 °C (isoform OalA) [Vibrio splendidus]; 20 °C [Photobacterium sp. FC615]; 30 °C [Bacteroides cellulosilyticus, Formosa algae, Pseudoalteromonas sp. SM0524, Pseudomonas sp. E03]; 35 °C [Chitinophaga sp. MD30, Pyropia yezoensis]; 35 °C (isoform OalC) [Vibrio splendidus]; 37 °C [Pseudomonas sp. QD03]; 40 °C (Aly28) [Aplysia kurodai]; 40 °C (Aly33) [Aplysia kurodai]; 40 °C [Bacillus weihaiensis, Microbulbifer sp. SH-1, Pseudoalteromonas sp. CY24, Serratia marcescens]; 42 °C [Haliotis discus hannai]; 45 °C [Haliotis discus hannai, Sphingomonas sp. A1]; 50 °C [Cellulophaga sp. SY116, Microbulbifer sp. 6532A, Saccharophagus degradans, Sphingomonas sp. A1, Sphingomonas sp. MJ-3, Streptomyces coelicolor]; 53 °C [Littorina brevicula]; 55 °C (Aly30) [Aplysia kurodai]; 55 °C [Flavobacterium sp. UMI-01, Pseudoalteromonas carrageenovora]; 65 °C [Paenibacillus sp. FPU-7]; 70 °C [Nitratiruptor sp. SB155-2]
pH stability: 2-10 (the enzyme maintains 70% activity after 1 h at pH 2.0-10.0) [Paenibacillus sp. FPU-7]; 5-6 (the enzyme maintains 80% activity after 8 h at pH 5.0-6.0) [Nitratiruptor sp. SB155-2]; 5-9 (the enzyme maintains 90% activity after 24 h at pH 5.0-9.0) [Microbulbifer sp. SH-1]; 5-10 (the enzyme maintains 75 % activity after 3 h at pH 5.0-10.0) [Flavobacterium sp. UMI-01]; 6-8 (the enzyme maintains 90% activity after 20 h at pH 6.0-8.0) [Bacillus weihaiensis]; 6-8 (the enzyme maintains 85% activity after 6 h at pH 6.0-8.0) [Cellulophaga sp. SY116]; 6-10 (the enzyme maintains 70% activity after 3 min at pH 6.0-10.0) [Pseudomonas sp. E03]; 6-10 (the enzyme maintains 80% activity after 24 h at pH 6.0-10.0) [Pseudoalteromonas carrageenovora]; 6-10 (the enzyme maintains 50% activity after 24 h at pH 6.0-10.0) [Pseudoalteromonas sp. CY24]; 7-10 (the enzyme maintains 80% activity after 96 h at pH 7.0-10.0) [Streptomyces coelicolor]; 8-10 (the enzyme maintains 80% activity after 24 h at pH 8.0-10.0) [Serratia marcescens]
Thermal stability: 30 °C (the enzyme maintains 70% activity after 2 h at 30°C) [Photobacterium sp. FC615]; 33 °C (the enzyme maintains 50% activity after 30 min at 33°C) [Pyropia yezoensis]; 35 °C (the enzyme maintains 80% activity after 30 min at 35°C) [Microbulbifer sp. SH-1]; 37 °C (the enzyme maintains 50% activity after 100 min at 37°C) [Formosa algae]; 37 °C (the enzyme maintains 40% activity after 24 h at 37°C, and is inactive after 30 min at 50°C) [Microbulbifer sp. 6532A]; 37 °C (the enzyme maintains 80% and 50% activity after 1 h and 24 h, respectively, at 37 °C) [Paenibacillus sp. FPU-7]; 38 °C (the enzyme Aly28 maintains 50% activity after 20 min at 38°C) [Aplysia kurodai]; 38 °C (the enzyme Aly33 maintains 50% activity after 20 min at 38°C) [Aplysia kurodai]; 38 °C (the enzyme maintains 50% activity after 20 min at 38°C) [Aplysia kurodai]; 40 °C (the enzyme maintains 50% activity after 30 min at 40°C) [Serratia marcescens]; 40 °C (the enzyme shows low activity after 30 min at 40°C) [Pseudomonas sp. KS-408]; 40 °C (the enzyme maintains 100% activity after 30 min at 40°C) [Flavobacterium sp. UMI-01]; 40 °C (the enzyme maintains 20% activity after 15 min at 40°C) [Pseudoalteromonas sp. SM0524]; 40 °C (the enzyme maintains 20% activity after 1 h at 40°C) [Cellulophaga sp. SY116]; 45 °C (the enzyme maintains 50% activity after 10 min at 45°C) [Sphingomonas sp. A1]; 50 °C (the enzyme maintains 60% activity after 1 h at 50°C) [Pseudomonas sp. QD03]; 50 °C (the enzyme maintains 40% activity after 30 min at 50°C) [Pseudomonas sp. E03]; 50 °C (the enzyme maintains 75% activity after 30 min at 50°C) [Pseudoalteromonas carrageenovora]; 50 °C (the enzyme maintains 60% activity after 30 min at 50°C) [Streptomyces coelicolor]; 50 °C (the enzyme maintains 50% activity after 45 min at 50 °C) [Bacillus weihaiensis]; 50 °C (the enzyme maintains 46% activity after 30 min at 50°C) [Saccharophagus degradans]; 50 °C (the enzyme maintains 15% activity after 10 min at 50°C) [Sphingomonas sp. A1]; 65 °C (the enzyme maintains 50% activity after 30 min at 65°C) [Bacteroides cellulosilyticus]; 67 °C (the enzyme maintains 50% activity after 30 min at 67°C) [Nitratiruptor sp. SB155-2]
Names used: A1-I [Sphingomonas sp. A1]; A1-III [Sphingomonas sp. A1]; A1-IV' [Sphingomonas sp. A1]; Alex [Haliotis discus hannai]; ALFA4 [Formosa algae]; alg [Microbulbifer sp. 6532A]; Alg7D [Saccharophagus degradans]; Alg823 [Pseudoalteromonas carrageenovora]; AlgA [Pseudomonas sp. E03, Bacillus weihaiensis]; alginate lyase [Serratia marcescens, Pseudomonas sp. QD03, Pseudomonas sp. E03, Pseudomonas sp. KS-408, Sphingomonas sp. A1, Formosa algae, Bacteroides cellulosilyticus, Pseudoalteromonas carrageenovora, Streptomyces coelicolor, Nitratiruptor sp. SB155-2, Pyropia yezoensis, Bacillus weihaiensis, Flavobacterium sp. UMI-01, Saccharophagus degradans, Microbulbifer sp. 6532A, Pseudoalteromonas sp. CY24, Pseudoalteromonas sp. SM0524, Microbulbifer sp. SH-1, Littorina brevicula, Aplysia kurodai, Haliotis discus hannai, Photobacterium sp. FC615, Vibrio splendidus, Sphingomonas sp. MJ-3, Cellulophaga sp. SY116, Stenotrophomonas maltophilia, Paenibacillus sp. FPU-7, Chitinophaga sp. MD30]; AlgL [Pseudomonas sp. QD03, Sphingomonas sp. MJ-3]; AlgNJ-07 [Serratia marcescens]; AlgSH7 [Microbulbifer sp. SH-1]; ALY [Serratia marcescens, Pseudomonas sp. QD03, Pseudomonas sp. E03, Pseudomonas sp. KS-408, Sphingomonas sp. A1, Formosa algae, Bacteroides cellulosilyticus, Pseudoalteromonas carrageenovora, Streptomyces coelicolor, Nitratiruptor sp. SB155-2, Pyropia yezoensis, Bacillus weihaiensis, Saccharophagus degradans, Microbulbifer sp. 6532A, Haliotis discus hannai, Vibrio splendidus, Sphingomonas sp. MJ-3, Cellulophaga sp. SY116, Stenotrophomonas maltophilia, Paenibacillus sp. FPU-7]; Aly28 [Littorina brevicula, Aplysia kurodai]; Aly30 [Aplysia kurodai]; Aly33 [Aplysia kurodai]; Aly36B [Chitinophaga sp. MD30]; AlyA [Flavobacterium sp. UMI-01]; AlyB [Flavobacterium sp. UMI-01]; AlyPB2 [Photobacterium sp. FC615]; AlyPI [Pseudoalteromonas sp. CY24]; AlyPM [Pseudoalteromonas sp. SM0524]; KS-408-2F [Pseudomonas sp. KS-408]; OalA (isoform) [Vibrio splendidus]; OalC (isoform) [Vibrio splendidus]; OalC17 [Cellulophaga sp. SY116]; OUC-ScCD6 [Streptomyces coelicolor]; PL6 [Bacteroides cellulosilyticus]; polyM-specific lyase [Serratia marcescens, Pseudomonas sp. QD03, Pseudomonas sp. E03, Pseudomonas sp. KS-408, Sphingomonas sp. A1, Formosa algae, Bacteroides cellulosilyticus, Pseudoalteromonas carrageenovora, Streptomyces coelicolor, Nitratiruptor sp. SB155-2, Pyropia yezoensis, Bacillus weihaiensis, Flavobacterium sp. UMI-01, Saccharophagus degradans, Microbulbifer sp. 6532A, Pseudoalteromonas sp. CY24, Pseudoalteromonas sp. SM0524, Microbulbifer sp. SH-1, Littorina brevicula, Aplysia kurodai, Haliotis discus hannai, Photobacterium sp. FC615, Vibrio splendidus, Sphingomonas sp. MJ-3, Cellulophaga sp. SY116, Stenotrophomonas maltophilia, Paenibacillus sp. FPU-7, Chitinophaga sp. MD30]; Smlt2602 [Stenotrophomonas maltophilia]